Type: protein
Organism: Homo sapiens

Targets:
[this protein] up-regulates CASP9 (indirect). PMID 10929711
[this protein] down-regulates the activity of BIRC2 by binding. PMID 10929712
[this protein] down-regulates the quantity of BIRC2 by binding. PMID 14960576, PMID 10929711
[this protein] down-regulates the quantity of BIRC3 by binding. PMID 14960576
[this protein] down-regulates the activity of BIRC3 by binding. PMID 10929711, PMID 10929712
[this protein] down-regulates BIRC5 by binding. PMID 10929711, PMID 17546047
[this protein] down-regulates the quantity of XIAP by binding. PMID 14523016
[this protein] down-regulates the activity of XIAP by binding. PMID 10929711, PMID 11583623
[this protein] down-regulates XIAP by binding. PMID 10929711

Regulator: DIABLO
Identifier: Q9NR28
Protein name: Diablo IAP-binding mitochondrial protein